MNXR192750: 7,8-dihydrobiopterin:NADP+ oxidoreductase

Reaction: L-erythro-biopterin (MNXM1363669) + H(+) (MNXM1) + NADPH (MNXM738702) = NADP(+) (MNXM5) + L-erythro-7,8-dihydrobiopterin (MNXM723641)
Mass and charge balanced.
EC numbers: 1.5.1.33 (pteridine reductase)

The same reaction in each source database:
- KEGG R12644 (7,8-dihydrobiopterin:NADP+ oxidoreductase): 7,8-Dihydrobiopterin + NADP+ <=> Biopterin + NADPH + H+
